# Pyrithioxine hydrochloride (JAN)
KEGG drug D02536
Also called: Pyrithioxine dihydrochloride hydrate; Pyritinol dihydrochloride

Properties
- Formula: C16H20N2O4S2. 2HCl. H2O
- Exact mass: 458.0504
- Mol weight: 459.41

Efficacy
- Nootropic

Classification
- Anatomical Therapeutic Chemical (ATC) classification > N NERVOUS SYSTEM > N06 PSYCHOANALEPTICS > N06B PSYCHOSTIMULANTS, AGENTS USED FOR ADHD AND NOOTROPICS > N06BX Other psychostimulants and nootropics > N06BX02 Pyritinol

Comment
- ATC code: N06BX02
- Chemical structure group: DG00976

Cross-references
- PubChem: 17396707
- LigandBox: D02536
